ESCRT-I complex, VPS37C-UBAP1 variant
Organism: Homo sapiens
Complex Portal accession: CPX-7202
Assembly: Heterotetramer

The ESCRT machinery, consisting of ESCRT-0 (this complex), -I, -II (CPX-2506), -III (CPX-329) and -IV (VPS4A/B complex, CPX-338) has been implicated in membrane scission steps, transforming a single, continuous bilayer into two distinct bilayers, either from within the neck of a vesicle budding away from the cytoplasm or from within a membrane tubule, while segregating cargo throughout the process. Membrane fission processes include: a) the sorting of multivesicular bodies (MVB) in the endocytic pathway; cargoes destined for inclusion into the MVB pathway are covalently modified with ubiquitin, recognized by ubiquitin-binding domains in the early ESCRTs (ESCRT-0, -I, and -II) and sequestered into endosomal microdomains that bud into the endosome as intralumenal vesicles aided by ESCRT-III, b) downregulation of cell-surface receptors, c) repair of plasma membrane wounds, d) abscission of the cellular bridge during cytokineses, d) nuclear envelope sealing by annular fusion and e) budding of virions (especially HIV-1) from the plasma membrane. The ESCRT machinery seems to play an indirect role in the proper functioning of cellular polarity and migration, the miRNA machinery and gene expression regulation. ESCRT-0 binds to and clusters ubiquitinated cargo for delivery into MVBs, and recruits clathrin, ubiquitin ligases, and deubiquitinating enzymes. ESCRT-0 recruits ESCRT-I which engages ESCRT-II to nucleate ESCRT-III polymerization. VPS4A/B complex, also known as ESCRT-IV, disassembles ESCRT-III to recycle its subunits. The ESCRT-III complex facilitates changes in membrane architecture by oligomerizing to form spiral, filament-like tubules, accumulation of which is associated with membrane constriction and fission. Disassembly of ESCRT-III by VPS4A/B may be a required step for fission.

Properties: TSG101, VPS28, and VPS37 form a headpiece region consisting of three pairs of antiparallel helices, one pair from each subunit, spread out in the shape of a fan. There is some evidence of selectivity of pairings of VPS37 and MVB12/UBAP1 family members within ESCRT-I.

Gene Ontology: ESCRT I complex (GO:0000813); endosome membrane (GO:0010008); multivesicular body assembly (GO:0036258); protein transport to vacuole involved in ubiquitin-dependent protein catabolic process via the multivesicular body sorting pathway (GO:0043328); membrane fission (GO:0090148)

Components:
- VPS37C (Vacuolar protein sorting-associated protein 37C, UniProt A5D8V6), 1 copy
- TSG101 (Tumor susceptibility gene 101 protein, UniProt Q99816), 1 copy
- UBAP1 (Ubiquitin-associated protein 1, UniProt Q9NZ09), 1 copy
- VPS28 (Vacuolar protein sorting-associated protein 28 homolog, UniProt Q9UK41), 1 copy

Reactome: R-HSA-184398
Evidence: biological system reconstruction evidence based on paralogy evidence used in manual assertion (ECO:0005546)
References: PMID 21757351, PMID 22405001, PMID 32424346, PMID 17145965, PMID 18005716